Causal activity model. Organism: Mus musculus.

1. activity of Otog [mutant phenotype: PMID 31776257]
   occurs in: cochlear outer hair cell [PMID 31776257]
   is causally upstream of or within vibrational conductance of sound to the inner ear [mutant phenotype: PMID 31776257]
2. activity of Otogl [mutant phenotype: PMID 31776257]
   occurs in: cochlear outer hair cell [PMID 31776257]
   is causally upstream of or within vibrational conductance of sound to the inner ear [mutant phenotype: PMID 31776257]
3. activity of Otog [mutant phenotype: PMID 31776257]
   occurs in: cochlear outer hair cell [PMID 31776257]
   is causally upstream of or within cellular component organization [mutant phenotype: PMID 31776257]
4. activity of Otogl [mutant phenotype: PMID 31776257]
   occurs in: cochlear outer hair cell [PMID 31776257]
   is causally upstream of or within cellular component organization [mutant phenotype: PMID 31776257]
5. activity of Otog [mutant phenotype: PMID 31776257]
   is causally upstream of or within sensory perception of sound [mutant phenotype: PMID 31776257]
6. activity of Otogl [mutant phenotype: PMID 31776257]
   is causally upstream of or within sensory perception of sound [mutant phenotype: PMID 31776257]
7. activity of Otog [mutant phenotype: PMID 31776257]
   is causally upstream of or within inner ear receptor cell stereocilium organization [mutant phenotype: PMID 31776257]
8. activity of Otogl [mutant phenotype: PMID 31776257]
   is causally upstream of or within inner ear receptor cell stereocilium organization [mutant phenotype: PMID 31776257]
9. activity of Strc [mutant phenotype: PMID 31776257]
   is causally upstream of or within inner ear receptor cell stereocilium organization [mutant phenotype: PMID 31776257]
10. activity of Otog [mutant phenotype: PMID 31776257]
   is causally upstream of or within intracellular protein localization [mutant phenotype: PMID 31776257]
11. activity of Otogl [mutant phenotype: PMID 31776257]
   is causally upstream of or within intracellular protein localization [mutant phenotype: PMID 31776257]
12. activity of Strc [mutant phenotype: PMID 31776257]
   is causally upstream of or within intracellular protein localization [mutant phenotype: PMID 31776257]

Gene products: Otog, Otogl, Strc

Model: Otog, Otogl, Strc mouse PMID:31776257